2-(hydroxyimino)-N,N-dimethyl-N'-propylacetimidamide
organism not stated, Comparative Toxicogenomics Database, MeSH C559867

Interactions in context:
- 2-(hydroxyimino)-N,N-dimethyl-N'-propylacetimidamide inhibits the reaction [cyclohexyl methylphosphonofluoridate results in decreased activity of BCHE protein] (PMID 21438612)
- 2-(hydroxyimino)-N,N-dimethyl-N'-propylacetimidamide inhibits the reaction [Echothiophate Iodide analog results in decreased activity of BCHE protein] (PMID 21438612)
- 2-(hydroxyimino)-N,N-dimethyl-N'-propylacetimidamide inhibits the reaction [Sarin results in decreased activity of BCHE protein] (PMID 21438612)
- 2-(hydroxyimino)-N,N-dimethyl-N'-propylacetimidamide inhibits the reaction [tabun results in decreased activity of BCHE protein] (PMID 21438612)
